5-formyltetrahydrofolate:L-glutamate N-formiminotransferase
KEGG reaction R03189

## Equation
Folinic acid + L-Glutamate <=> Tetrahydrofolate + N-Formyl-L-glutamate

## Compounds
* L-Glutamate (C00025, C5H9NO4)
* Tetrahydrofolate (C00101, C19H23N7O6)
* N-Formyl-L-glutamate (C01045, C6H9NO5)
* Folinic acid (C03479, C20H23N7O7)

## Substrate-product pairs
* L-Glutamate / N-Formyl-L-glutamate (RC00165)
* Tetrahydrofolate / Folinic acid (RC00870)

## Pathways
* One carbon pool by folate (map00670)
* Metabolic pathways (map01100)

## Enzymes
* glutamate formimidoyltransferase (EC 2.1.2.5)

## Orthologs
* glutamate formiminotransferase / 5-formyltetrahydrofolate cyclo-ligase (fctD, K00603)
* glutamate formiminotransferase / formiminotetrahydrofolate cyclodeaminase (FTCD, K13990): human FTCD

## Cross-references
* RHEA: 23243
